One subsystem of Koduru2022 - Lactococcus lactis subsp. lactis IL1403 (BioModels MODEL2210190010), a genome-scale metabolic model of Lactococcus lactis: 107 reactions and 82 genes.

1. 4 amino 4 deoxychorismate synthase, EC 2.6.1.85
   Chorismate + L_Glutamine → 4 amino 4 deoxychorismate + L_Glutamate  (cytoplasm)
   Genes: COBRAProtein37 [L0178] and COBRAProtein38 [L0179]

2. 4 aminobenzoate synthase, EC 4.1.3.38
   4 amino 4 deoxychorismate → 4_Aminobenzoate + H + Pyruvate  (cytoplasm)
   Genes: COBRAProtein37 [L0178] and COBRAProtein38 [L0179]

3. dihydropteroate synthase, EC 2.5.1.15
   2 Amino 4 hydroxy 6 hydroxymethyl 7 8 dihydropteridine diphosphate + 4_Aminobenzoate → Dihydropteroate + Diphosphate  (cytoplasm)
   Genes: COBRAProtein190 [L0176]

4. dihydrofolate synthase, EC 6.3.2.12
   ATP + Dihydropteroate + L_Glutamate → ADP + 7 8 Dihydrofolate + H + Phosphate  (cytoplasm)
   Genes: COBRAProtein178 [L0177]

5. dihydrofolate reductase, EC 1.5.1.3
   7 8 Dihydrofolate + NADP+ ⇌ Folate + Nicotinamide adenine dinucleotide phosphate reduced  (cytoplasm)
   Genes: COBRAProtein176 [L162872] or COBRAProtein177 [L18647]

6. dihydrofolate reductase, EC 1.5.1.3
   7 8 Dihydrofolate + H + Nicotinamide adenine dinucleotide phosphate reduced ⇌ NADP+ + 5 6 7 8 Tetrahydrofolate  (cytoplasm)
   Genes: COBRAProtein176 [L162872] or COBRAProtein177 [L18647]

7. phosphoribosylaminoimidazolecarboxamide formyltransferase, EC 2.1.2.3
   10_Formyltetrahydrofolate + 5 Amino 1 5 Phospho D ribosyl imidazole 4 carboxamide ⇌ 5 Formamido 1 5 phospho D ribosyl imidazole 4 carboxamide + 5 6 7 8 Tetrahydrofolate  (cytoplasm)
   Genes: COBRAProtein56 [L158710]

8. formate tetrahydrofolate ligase, EC 6.3.4.3
   ATP + Formate + 5 6 7 8 Tetrahydrofolate → 10_Formyltetrahydrofolate + ADP + Phosphate  (cytoplasm)
   Genes: COBRAProtein226 [L159505]

9. Methionyl tRNA formyltransferase, EC 2.1.2.9
   10_Formyltetrahydrofolate + L Methionyl tRNA Met → N Formylmethionyl tRNA + 5 6 7 8 Tetrahydrofolate  (cytoplasm)
   Genes: COBRAProtein216 [L0362]

10. phosphoribosylglycinamide formyltransferase, EC 2.1.2.2
   10_Formyltetrahydrofolate + N1 5 Phospho D ribosyl glycinamide ⇌ N2 Formyl N1 5 phospho D ribosyl glycinamide + H + 5 6 7 8 Tetrahydrofolate  (cytoplasm)
   Genes: COBRAProtein244 [L164626]

11. Phosphoribosylglycinamide formyltransferase, EC 2.1.2.2
   N1 5 Phospho D ribosyl glycinamide + H2O + 5 10 Methenyltetrahydrofolate ⇌ N2 Formyl N1 5 phospho D ribosyl glycinamide + 2 H + 5 6 7 8 Tetrahydrofolate  (cytoplasm)
   Genes: COBRAProtein244 [L164626]

12. glycine hydroxymethyltransferase, EC 2.1.2.1
   L_Serine + 5 6 7 8 Tetrahydrofolate ⇌ Glycine + H2O + 5 10 Methylenetetrahydrofolate  (cytoplasm)
   Genes: COBRAProtein249 [L0082]

13. glycine synthase, EC 2.1.2.10
   Glycine + NAD+ + thglu3 ⇌ CO2 + mlthglu3 + Nicotinamide adenine dinucleotide reduced + Ammonium  (cytoplasm)
   Genes: COBRAProtein386 [L0036]

14. 5,10-methylenefolylpolyglutamate reductase (NADH), EC 1.5.1.20
   2 Reduced ferredoxin + H + mlthglu3 → 5mthglu3 + 2 Oxidized ferredoxin  (cytoplasm)
   Genes: COBRAProtein352 [L0099]

15. 5,10-methylenefolylpolyglutamate reductase (NADH), EC 1.5.1.20
   H + mlthglu3 + Nicotinamide adenine dinucleotide reduced → 5mthglu3 + NAD+  (cytoplasm)
   Genes: COBRAProtein352 [L0099]

16. methylenefolylpolyglutamate dehydrogenase (NAD), EC 1.5.1.5
   mlthglu3 + NADP+ → methglu3 + Nicotinamide adenine dinucleotide phosphate reduced  (cytoplasm)
   Genes: COBRAProtein361 [L76582]

17. methenylfolylpolyglutamate cyclohydrolase, EC 3.5.4.9
   H2O + methglu3 ⇌ 10fthglu3 + H  (cytoplasm)
   Genes: COBRAProtein361 [L76582]

18. glycine hydroxymethyltransferase, EC 2.1.2.1
   L_Serine + thglu3 ⇌ Glycine + H2O + mlthglu3  (cytoplasm)
   Genes: COBRAProtein249 [L0082]

19. glycine synthase, EC 2.1.2.10
   Glycine + NAD+ + 5 6 7 8 Tetrahydrofolate ⇌ CO2 + 5 10 Methylenetetrahydrofolate + Nicotinamide adenine dinucleotide reduced + Ammonium  (cytoplasm)
   Genes: COBRAProtein386 [L0036]

20. methylenetetrahydrofolate reductase NADPH2, EC 1.5.1.20
   H + 5 10 Methylenetetrahydrofolate + Nicotinamide adenine dinucleotide reduced → 5_Methyltetrahydrofolate + NAD+  (cytoplasm)
   Genes: COBRAProtein352 [L0099]

21. methylenetetrahydrofolate reductase NADPH2, EC 1.5.1.20
   H + 5 10 Methylenetetrahydrofolate + Nicotinamide adenine dinucleotide phosphate reduced → 5_Methyltetrahydrofolate + NADP+  (cytoplasm)
   Genes: COBRAProtein352 [L0099]

22. methylenetetrahydrofolate dehydrogenase NADP, EC 1.5.1.5
   5 10 Methylenetetrahydrofolate + NADP+ ⇌ 5 10 Methenyltetrahydrofolate + Nicotinamide adenine dinucleotide phosphate reduced  (cytoplasm)
   Genes: COBRAProtein361 [L76582]

23. methenyltetrahydrofolate cyclohydrolase, EC 3.5.4.9
   H2O + 5 10 Methenyltetrahydrofolate ⇌ 10_Formyltetrahydrofolate + H  (cytoplasm)
   Genes: COBRAProtein361 [L76582]

24. S Aminomethyldihydrolipoylprotein 6S tetrahydrofolate aminomethyltransferase (ammonia forming), EC 2.1.2.10
   H2O + 5 10 Methenyltetrahydrofolate ⇌ 5-Formyltetrahydrofolate + H  (cytoplasm)
   Genes: COBRAProtein244 [L164626]

25. 5,10-methylenetetrahydrofolate reductase, EC 1.5.7.1
   2 Reduced ferredoxin + 2 H + 5 10 Methylenetetrahydrofolate → 5_Methyltetrahydrofolate + 2 Oxidized ferredoxin  (cytoplasm)
   Genes: COBRAProtein352 [L0099]

26. 3-methyl-2-oxobutanoate hydroxymethyltransferase, EC 2.1.2.11
   3 Methyl 2 oxobutanoate + H2O + 5 10 Methylenetetrahydrofolate ⇌ 2_Dehydropantoate + 5 6 7 8 Tetrahydrofolate  (cytoplasm)
   Genes: COBRAProtein56 [L158710]

27. 2 dehydropantoate 2 reductase, EC 1.1.1.169
   2_Dehydropantoate + H + Nicotinamide adenine dinucleotide phosphate reduced ⇌ NADP+ + (R)-Pantoate  (cytoplasm)
   Genes: COBRAProtein1 [L0080] or COBRAProtein196 [L157055]

28. 2 dehydropantoate formaldehyde lyase 3 methyl 2 oxobutanoate forming, EC 4.1.2.12
   2_Dehydropantoate ⇌ 3 Methyl 2 oxobutanoate + Formaldehyde  (cytoplasm)
   Genes: COBRAProtein56 [L158710]

29. folylpolyglutamate synthase, EC 6.3.2.17
   2 ATP + 2 L_Glutamate + 5 6 7 8 Tetrahydrofolate ⇌ 2 ADP + 2 Phosphate + thglu3  (cytoplasm)
   Genes: COBRAProtein178 [L0177]

30. formate-folylpolyglutamate ligase, EC 6.3.4.3
   ATP + Formate + thglu3 → 10fthglu3 + ADP + Phosphate  (cytoplasm)
   Genes: COBRAProtein226 [L159505]

31. 5 Formiminotetrahydrofolate L glutamate N formiminotransferase, EC 2.1.2.5
   N-Formimidoyl-L-glutamate + H + 5 6 7 8 Tetrahydrofolate → 5-Formiminotetrahydrofolate + L_Glutamate  (cytoplasm)
   Genes: COBRAProtein216 [L0362]

32. O Phospho 4 hydroxy L threonine2 oxoglutarate aminotransferase, EC 2.6.1.52
   L_Glutamate + 2 Oxo 3 hydroxy 4 phosphobutanoate ⇌ 2_Oxoglutarate + O Phospho 4 hydroxy L threonine  (cytoplasm)
   Genes: COBRAProtein381 [L0083]

33. pyridoxine 5'-phosphate synthase, EC 2.6.99.2
   1 deoxy D xylulose 5 phosphate + NAD+ + O Phospho 4 hydroxy L threonine → CO2 + 2 H2O + H + Nicotinamide adenine dinucleotide reduced + Pyridoxine phosphate + Phosphate  (cytoplasm)

34. pyridoxal 5'-phosphate synthase, EC 1.4.3.5
   O2 + Pyridoxine phosphate → Hydrogen_peroxide + Pyridoxal phosphate  (cytoplasm)
   Genes: COBRAProtein604 [L128737]

35. acetolactate synthase Also catalyzes ACHBS, EC 4.1.3.18
   H + 2 Pyruvate → (S)-2-Acetolactate + CO2  (cytoplasm)
   Genes: COBRAProtein23 [L0079] or COBRAProtein4 [L0078] or COBRAProtein24 [L0081] or COBRAProtein18 [L210]

36. ketol acid reductoisomerase 2 3 dihydroxy 3 methylbutanoate, EC 1.1.1.86
   R 2 3 Dihydroxy 3 methylbutanoate + NADP+ ⇌ (S)-2-Acetolactate + H + Nicotinamide adenine dinucleotide phosphate reduced  (cytoplasm)
   Genes: COBRAProtein1 [L0080]

37. 1 deoxy D xylulose 5 phosphate synthase, EC 2.2.1.7
   Glyceraldehyde 3 phosphate + H + Pyruvate → CO2 + 1 deoxy D xylulose 5 phosphate  (cytoplasm)
   Genes: COBRAProtein203 [L123365] or COBRAProtein202 [L108911]

38. 4-amino-4-deoxychorismate pyruvate-lyase, EC 4.1.3.38
   4 amino 4 deoxychorismate → 4_Aminobenzoate + H + Pyruvate  (cytoplasm)
   Genes: COBRAProtein563 [L24228]

39. 4 amino 5 hydroxymethyl 2 methylpyrimidine synthetase
   5 amino 1 5 phospho D ribosyl imidazole + H2O → 4 Amino 5 hydroxymethyl 2 methylpyrimidine + Glycolaldehyde + 0.5 O2 + Phosphate  (cytoplasm)
   Genes: COBRAProtein54 [L124107] or COBRAProtein55 [L171943]

40. hydroxymethylpyrimidine kinase ATP, EC 2.7.1.49
   4 Amino 5 hydroxymethyl 2 methylpyrimidine + ATP → 4 Amino 2 methyl 5 phosphomethylpyrimidine + ADP + H  (cytoplasm)
   Genes: COBRAProtein304 [L0202] or COBRAProtein303 [L0200]

41. phosphomethylpyrimidine kinase, EC 2.7.4.7
   4 Amino 2 methyl 5 phosphomethylpyrimidine + ATP → 2 Methyl 4 amino 5 hydroxymethylpyrimidine diphosphate + ADP  (cytoplasm)
   Genes: COBRAProtein304 [L0202] or COBRAProtein303 [L0200]

42. thiamine phosphate diphosphorylase, EC 2.5.1.3
   2 Methyl 4 amino 5 hydroxymethylpyrimidine diphosphate + 4 Methyl 5 2 phosphoethyl thiazole + H → Diphosphate + Thiamin_monophosphate  (cytoplasm)
   Genes: COBRAProtein507 [L0201]

43. thiamine phosphate kinase, EC 2.7.4.16
   ATP + Thiamin_monophosphate ⇌ ADP + Thiamine_diphosphate  (cytoplasm)

44. Thiamin diphosphate phosphohydrolase, EC 3.6.1.15
   H2O + Thiamine_diphosphate → H + Phosphate + Thiamin_monophosphate  (cytoplasm)
   Genes: COBRAProtein603 [L148976]

45. 3 4 Dihydroxy 2 butanone 4 phosphate, EC 4.1.99.12
   D-Ribulose 5-phosphate → 3 4 dihydroxy 2 butanone 4 phosphate + Formate + H  (cytoplasm)
   Genes: COBRAProtein168 [L0165]

46. riboflavin synthase, EC 2.5.1.9
   4 1 D Ribitylamino 5 aminouracil + 3 4 dihydroxy 2 butanone 4 phosphate → 6 7 Dimethyl 8 1 D ribityl lumazine + 2 H2O + Phosphate  (cytoplasm)
   Genes: COBRAProtein470 [L0164]

47. riboflavin synthase, EC 2.5.1.9
   2 6 7 Dimethyl 8 1 D ribityl lumazine → 4 1 D Ribitylamino 5 aminouracil + Riboflavin  (cytoplasm)
   Genes: COBRAProtein471 [L0166]

48. flavin reductase, EC 1.5.1.30
   H + Nicotinamide adenine dinucleotide phosphate reduced + Riboflavin → NADP+ + Reduced_riboflavin  (cytoplasm)
   Genes: COBRAProtein214 [L187716]

49. riboflavin kinase, EC 2.7.1.26
   ATP + Riboflavin → ADP + flavin_mononucleotide + H  (cytoplasm)
   Genes: COBRAProtein217 [L0167]

50. FMN adenylyltransferase, EC 2.7.7.2
   ATP + flavin_mononucleotide + H → FAD + Diphosphate  (cytoplasm)
   Genes: COBRAProtein217 [L0167]

51. FMN reductase (NADPH), EC 1.5.1.38
   flavin_mononucleotide + H + Nicotinamide adenine dinucleotide phosphate reduced → Reduced FMN + NADP+  (cytoplasm)
   Genes: COBRAProtein495 [L171116]

52. NADH:flavin oxidoreductase
   Reduced FMN + NAD+ ⇌ flavin_mononucleotide + 2 H + Nicotinamide adenine dinucleotide reduced  (cytoplasm)
   Genes: COBRAProtein644 [L133858]

53. FMN reductase, EC 1.5.1.-, 1.5.1.36, 1.5.1.39
   flavin_mononucleotide + H + Nicotinamide adenine dinucleotide reduced → Reduced FMN + NAD+  (cytoplasm)
   Genes: COBRAProtein214 [L187716] or COBRAProtein616 [L119013]

54. flavin reductase, EC 1.5.1.30
   H + Nicotinamide adenine dinucleotide reduced + Riboflavin → NAD+ + Reduced_riboflavin  (cytoplasm)
   Genes: COBRAProtein593 [L3272]

55. dihydroxy acid dehydratase 2 3 dihydroxy 3 methylbutanoate, EC 4.2.1.9
   R 2 3 Dihydroxy 3 methylbutanoate → 3 Methyl 2 oxobutanoate + H2O  (cytoplasm)
   Genes: COBRAProtein170 [L0077]

56. 5 formyltetrahydrofolate cyclo ligase, EC 6.3.3.2
   5_Formyltetrahydrofolate + ATP → ADP + 5 10 Methenyltetrahydrofolate + Phosphate  (cytoplasm)
   Genes: COBRAProtein225 [L172782]

57. erythrose-4-phosphate dehydrogenase, EC 1.2.1.72
   D Erythrose 4 phosphate + H2O + NAD+ → 4-Phospho-D-erythronate + 2 H + Nicotinamide adenine dinucleotide reduced  (cytoplasm)
   Genes: COBRAProtein242 [L0004] or COBRAProtein243 [L0005]

58. erythronate-4-phosphate dehydrogenase, EC 1.1.1.290
   4-Phospho-D-erythronate + NAD+ → H + Nicotinamide adenine dinucleotide reduced + 2 Oxo 3 hydroxy 4 phosphobutanoate  (cytoplasm)

59. GTP cyclohydrolase I, EC 3.5.4.16
   GTP + H2O → 2 Amino 4 hydroxy 6 erythro 1 2 3 trihydroxypropyl dihydropteridine triphosphate + Formate + H  (cytoplasm)
   Genes: COBRAProtein283 [L0175]

60. unk 49, EC 3.1.3.1
   2 Amino 4 hydroxy 6 erythro 1 2 3 trihydroxypropyl dihydropteridine triphosphate + 2 H2O → 2 Amino 4 hydroxy 6 D erythro 1 2 3 trihydroxypropyl 7 8 dihydropteridine + H + Phosphate + Diphosphate  (cytoplasm)

61. dihydroneopterin aldolase, EC 4.1.2.25
   2 Amino 4 hydroxy 6 D erythro 1 2 3 trihydroxypropyl 7 8 dihydropteridine → 2 Amino 4 hydroxy 6 hydroxymethyl 7 8 dihydropteridine + Glycolaldehyde + H  (cytoplasm)
   Genes: COBRAProtein184 [L165490]

62. 2 amino 4 hydroxy 6 hydroxymethyldihydropteridine diphosphokinase, EC 2.7.6.3
   2 Amino 4 hydroxy 6 hydroxymethyl 7 8 dihydropteridine + ATP → 2 Amino 4 hydroxy 6 hydroxymethyl 7 8 dihydropteridine diphosphate + AMP + H  (cytoplasm)
   Genes: COBRAProtein283 [L0175]

63. GTP cyclohydrolase II, EC 3.5.4.25
   GTP + 3 H2O → 2 5 Diamino 6 hydroxy 4 5 phosphoribosylamino pyrimidine + Formate + 2 H + Diphosphate  (cytoplasm)
   Genes: COBRAProtein168 [L0165]

64. diaminohydroxyphosphoribosylaminopyrimidine deaminase, EC 3.5.4.26
   2 5 Diamino 6 hydroxy 4 5 phosphoribosylamino pyrimidine + H2O + H → 5 Amino 6 5 phosphoribosylamino uracil + Ammonium  (cytoplasm)
   Genes: COBRAProtein76 [L0163]

65. 5 amino 6 5 phosphoribosylamino uracil reductase, EC 1.1.1.193
   5 Amino 6 5 phosphoribosylamino uracil + H + Nicotinamide adenine dinucleotide phosphate reduced → 5 Amino 6 5 phosphoribitylamino uracil + NADP+  (cytoplasm)
   Genes: COBRAProtein76 [L0163]

66. pyrimidine phosphatase, EC 3.1.3.-
   5 Amino 6 5 phosphoribitylamino uracil + H2O → 4 1 D Ribitylamino 5 aminouracil + Phosphate  (cytoplasm)
   Genes: COBRAProtein564 [L1009]

67. NAD kinase, EC 2.7.1.23
   ATP + NAD+ → ADP + H + NADP+  (cytoplasm)
   Genes: COBRAProtein366 [L166614]

68. NAD nucleosidase, EC 3.2.2.5
   H2O + NAD+ → ADPribose + H + Nicotinamide  (cytoplasm)

69. nicotinamidase reversible, EC 3.5.1.19
   H2O + Nicotinamide ⇌ Nicotinate + Ammonium  (cytoplasm)
   Genes: COBRAProtein375 [L67226] or COBRAProtein374 [L169230]

70. NAPRTase, EC 2.4.2.11
   H + Nicotinate + 5 Phospho alpha D ribose 1 diphosphate → Nicotinate D ribonucleotide + Diphosphate  (cytoplasm)
   Genes: COBRAProtein368 [L107468]

71. nicotinate nucleotide adenylyltransferase, EC 2.7.7.18
   ATP + H + Nicotinate D ribonucleotide → Deamino_NAD + Diphosphate  (cytoplasm)
   Genes: COBRAProtein372 [L26400] or COBRAProtein371 [L106374]

72. NAD synthase nh4, EC 6.3.1.5
   ATP + Deamino_NAD + Ammonium → AMP + H + NAD+ + Diphosphate  (cytoplasm)
   Genes: COBRAProtein367 [L0203]

73. NAD synthase (glutamine-hydrolysing), EC 6.3.5.1
   ATP + Deamino_NAD + L_Glutamine + H2O → AMP + L_Glutamate + H + NAD+ + Diphosphate  (cytoplasm)
   Genes: COBRAProtein367 [L0203]

74. nicotinic acid mononucleotide pyrophosphorylase, EC 2.4.2.11
   ATP + H2O + Nicotinate + 5 Phospho alpha D ribose 1 diphosphate → ADP + Nicotinate D ribonucleotide + Phosphate + Diphosphate  (cytoplasm)
   Genes: COBRAProtein368 [L107468]

75. NMN permease
   NMN [extracellular] → NMN [cytoplasm]
   Genes: COBRAProtein373 [L100822]

76. nicotinamide nucleotide adenylyltransferase, EC 2.7.7.1
   ATP + H + NMN → NAD+ + Diphosphate  (cytoplasm)
   Genes: COBRAProtein372 [L26400] or COBRAProtein371 [L106374] or COBRAProtein370 [L0242]

77. pantothenate kinase, EC 2.7.1.33
   ATP + (R)-Pantothenate → D 4 Phosphopantothenate + ADP + H  (cytoplasm)
   Genes: COBRAProtein431 [L66222]

78. phosphopantothenate cysteine ligase, EC 6.3.2.5
   D 4 Phosphopantothenate + CTP + L_Cysteine → N R 4 Phosphopantothenoyl L cysteine + CDP + H + Phosphate  (cytoplasm)
   Genes: COBRAProtein435 [L166912] or COBRAProtein437 [L167675]

79. phosphopantothenoylcysteine decarboxylase, EC 4.1.1.36
   N R 4 Phosphopantothenoyl L cysteine + H → CO2 + Pantetheine 4 phosphate  (cytoplasm)
   Genes: COBRAProtein435 [L166912]

80. pantetheine phosphate adenylyltransferase, EC 2.7.7.3
   ATP + H + Pantetheine 4 phosphate ⇌ Dephospho_CoA + Diphosphate  (cytoplasm)
   Genes: COBRAProtein461 [L21952]

81. dephospho CoA kinase, EC 2.7.1.24
   ATP + Dephospho_CoA → ADP + Coenzyme_A + H  (cytoplasm)
   Genes: COBRAProtein194 [L59930]

82. acyl carrier protein synthase, EC 2.7.8.7
   apoprotein acyl carrier protein + Coenzyme_A → acyl carrier protein + H + Adenosine 3 5 bisphosphate  (cytoplasm)
   Genes: COBRAProtein30 [L0183]

83. acyl carrier protein phosphodiesterase, EC 3.1.4.14
   acyl carrier protein + H2O → apoprotein acyl carrier protein + H + Pantetheine 4 phosphate  (cytoplasm)
   Genes: COBRAProtein32 [L186107] or COBRAProtein31 [L115551] Closed in the default model.

84. (R)-4'-Phosphopantothenate:L-cysteine ligase, EC 6.3.2.5
   D 4 Phosphopantothenate + ATP + L_Cysteine → N R 4 Phosphopantothenoyl L cysteine + AMP + H + Diphosphate  (cytoplasm)
   Genes: COBRAProtein437 [L167675]

85. thiamine diphosphokinase, EC 2.7.6.2
   ATP + Thiamin → AMP + H + Thiamine_diphosphate  (cytoplasm)
   Genes: COBRAProtein504 [L76216]

86. thiaminase, EC 3.5.99.2
   H2O + Thiamin → 4 Amino 5 hydroxymethyl 2 methylpyrimidine + 4 Methyl 5 2 hydroxyethyl thiazole + H  (cytoplasm)
   Genes: COBRAProtein506 [L0228]

87. hydroxyethylthiazole kinase, EC 2.7.1.50
   4 Methyl 5 2 hydroxyethyl thiazole + ATP → 4 Methyl 5 2 phosphoethyl thiazole + ADP + H  (cytoplasm)
   Genes: COBRAProtein294 [L94809]

88. NAD(P)H dehydrogenase (quinone), EC 1.6.5.2
   H + Menaquinone_7 + Nicotinamide adenine dinucleotide phosphate reduced ⇌ Menaquinol_7 + NADP+  (cytoplasm)
   Genes: COBRAProtein363 [L29875]

89. Biotin synthase, EC 2.8.1.6
   S Adenosyl L methionine + Dethiobiotin + Reduced ferredoxin + [2Fe-2S] iron-sulfur cluster → Biotin + 5'-Deoxyadenosine + Oxidized ferredoxin + H + L_Methionine + [2Fe-1S] desulfurated iron-sulfur cluster  (cytoplasm)
   Genes: COBRAProtein479 [L70400] and COBRAProtein554 [L72609]

90. biotin-[acetyl-CoA-carboxylase] ligase, EC 6.3.4.15
   ATP + Biotin + H → Biotinyl 5 AMP + Diphosphate  (cytoplasm)
   Genes: COBRAProtein13 [L0192] or COBRAProtein12 [L0191]

91. Biotinyl-5'-AMP:apo-[carboxylase] ligase (AMP-forming), EC 6.3.4.15
   Apo carboxylase + Biotinyl 5 AMP ⇌ AMP + Holo-carboxylase  (cytoplasm)
   Genes: COBRAProtein13 [L0192] or COBRAProtein12 [L0191]

92. N6 D Biotinyl L lysine amidohydrolase, EC 3.5.1.12
   Biocyt c + H2O ⇌ Biotin + L_Lysine  (cytoplasm)
   Genes: COBRAProtein27 [L0115]

93. L-cysteine:[ThiI] sulfurtransferase, EC 2.8.1.4
   Adenylyl-[sulfur-carrier protein] + [2Fe-2S] iron-sulfur cluster ⇌ Thiocarboxy-[sulfur-carrier protein]  (cytoplasm)
   Genes: COBRAProtein557 [L183112]

94. ribosylnicotinamide kinase, EC 2.7.1.22
   ATP + N_Ribosylnicotinamide → ADP + H + NMN  (cytoplasm)
   Genes: COBRAProtein370 [L0242]

95. protein-Npi-phosphohistidine-sugar phosphotransferase, EC 2.7.1.69
   L-Ascorbate [extracellular] + Phosphoenolpyruvate [cytoplasm] → L-ascorbate-6-phosphate [cytoplasm] + Pyruvate [cytoplasm]
   Genes: COBRAProtein15 [L120628]

96. 5-methyltetrahydropteroyltriglutamate-homocysteine S-methyltransferase, EC 2.1.1.14
   5-Methyltetrahydropteroyltri-L-glutamate + L_Homocysteine → L_Methionine + Tetrahydropteroyltri-L-glutamate  (cytoplasm)
   Genes: COBRAProtein353 [L0100]

97. 3-Oxo-glutaryl-[ACP] methyl ester synthase, EC 1.1.1.100
   H + Malonyl acyl carrier protein + Malonyl-CoA methyl ester → CO2 + Coenzyme_A + 3-Oxo-glutaryl-[acyl-carrier protein] methyl ester  (cytoplasm)
   Genes: COBRAProtein343 [L0186]

98. 3-Oxo-glutaryl-[ACP] methyl ester reductase, EC 1.1.1.100
   H + Nicotinamide adenine dinucleotide phosphate reduced + 3-Oxo-glutaryl-[acyl-carrier protein] methyl ester → 3-Hydroxyglutaryl-[acyl-carrier protein] methyl ester + NADP+  (cytoplasm)
   Genes: COBRAProtein291 [L0185] or COBRAProtein292 [L1530]

99. 3-Oxo-glutaryl-[ACP] methyl ester dehydratase, EC 4.2.1.59
   3-Hydroxyglutaryl-[acyl-carrier protein] methyl ester → Enoylglutaryl-[acyl-carrier protein] methyl ester + H2O  (cytoplasm)
   Genes: COBRAProtein290 [L160425]

100. Enoylglutaryl-[ACP] methyl ester reductase, EC 1.3.1.10
   Enoylglutaryl-[acyl-carrier protein] methyl ester + H + Nicotinamide adenine dinucleotide reduced → Glutaryl-[acyl-carrier protein] methyl ester + NAD+  (cytoplasm)
   Genes: COBRAProtein628 [L28502]

101. 3-Oxo-pimeloyl-[ACP] methyl ester synthase, EC 2.3.1.41
   Glutaryl-[acyl-carrier protein] methyl ester + H + Malonyl acyl carrier protein → acyl carrier protein + CO2 + 3-Oxo-pimeloyl-[acyl-carrier protein] methyl ester  (cytoplasm)
   Genes: COBRAProtein343 [L0186]

102. 3-Oxo-pimeloyl-[ACP] methyl ester reductase, EC 1.1.1.100
   H + Nicotinamide adenine dinucleotide phosphate reduced + 3-Oxo-pimeloyl-[acyl-carrier protein] methyl ester → 3-Hydroxypimeloyl-[acyl-carrier protein] methyl ester + NADP+  (cytoplasm)
   Genes: COBRAProtein291 [L0185] or COBRAProtein292 [L1530]

103. 3-Oxo-pimeloyl-[ACP] methyl ester dehydratase, EC 4.2.1.59
   3-Hydroxypimeloyl-[acyl-carrier protein] methyl ester → Enoylpimeloyl-[acyl-carrier protein] methyl ester + H2O  (cytoplasm)
   Genes: COBRAProtein290 [L160425]

104. Enoylpimeloyl-[ACP] methyl ester reductase, EC 1.3.1.10
   Enoylpimeloyl-[acyl-carrier protein] methyl ester + H + Nicotinamide adenine dinucleotide reduced → NAD+ + Pimeloyl-[acyl-carrier protein] methyl ester  (cytoplasm)
   Genes: COBRAProtein628 [L28502]

105. pyridoxamine kinase, EC 2.7.1.35
   ATP + Pyridoxamine → ADP + H + Pyridoxamine 5-phosphate  (cytoplasm)
   Genes: COBRAProtein304 [L0202]

106. pyridoxal kinase, EC 2.7.1.35
   ATP + Pyridoxal → ADP + H + Pyridoxal phosphate  (cytoplasm)
   Genes: COBRAProtein304 [L0202]

107. ATP:pyridoxine 5'-phosphotransferase, EC 2.7.1.35
   ATP + Pyridoxine → ADP + H + Pyridoxine phosphate  (cytoplasm)
   Genes: COBRAProtein304 [L0202]

Genes: COBRAProtein13, COBRAProtein12, COBRAProtein23, COBRAProtein4, COBRAProtein24, COBRAProtein18, COBRAProtein30, COBRAProtein32, COBRAProtein31, COBRAProtein37, COBRAProtein38, COBRAProtein54, COBRAProtein55, COBRAProtein56, COBRAProtein76, COBRAProtein168, COBRAProtein170, COBRAProtein176, COBRAProtein177, COBRAProtein178, COBRAProtein184, COBRAProtein190, COBRAProtein194, COBRAProtein1, COBRAProtein196, COBRAProtein203, COBRAProtein202, COBRAProtein214, COBRAProtein216, COBRAProtein217, COBRAProtein225, COBRAProtein226, COBRAProtein242, COBRAProtein243, COBRAProtein244, COBRAProtein249, COBRAProtein283, COBRAProtein294, COBRAProtein304, COBRAProtein303, COBRAProtein352, COBRAProtein361, COBRAProtein366, COBRAProtein367, COBRAProtein368, COBRAProtein372, COBRAProtein371, COBRAProtein370, COBRAProtein373, COBRAProtein375, COBRAProtein374, COBRAProtein381, COBRAProtein386, COBRAProtein431, COBRAProtein435, COBRAProtein437, COBRAProtein461, COBRAProtein470, COBRAProtein471, COBRAProtein504, COBRAProtein506, COBRAProtein507, COBRAProtein363, COBRAProtein479, COBRAProtein554, COBRAProtein557, COBRAProtein563, COBRAProtein564, COBRAProtein495, COBRAProtein15, COBRAProtein593, COBRAProtein353, COBRAProtein290, COBRAProtein291, COBRAProtein292, COBRAProtein343, COBRAProtein604, COBRAProtein603, COBRAProtein616, COBRAProtein27, COBRAProtein628, COBRAProtein644

Subsystem: Vitamin compounds metabolism